EC 1.1.1.173: L-rhamnose 1-dehydrogenase

Reaction catalysed:
- L-rhamnofuranose + NAD(+) = L-rhamnono-1,4-lactone + NADH + H(+)
Class: Oxidoreductases (EC 1.-.-.-) > Acting on the CH-OH group of donors (EC 1.1.-.-) > With NAD(+) or NADP(+) as acceptor (EC 1.1.1.-)
Rhea reactions: L-rhamnofuranose + NAD(+) = L-rhamnono-1,4-lactone + NADH + H(+) (RHEA:12649)

Swiss-Prot proteins (1 in 1 organisms):
- Scheffersomyces stipitis (strain ATCC 58785 / CBS 6054 / NBRC 10063 / NRRL Y-11545) (Yeast) (Pichia stipitis): DHG2 (A3LZU7)
